3'-dephospho-CoA(2-) (Homo sapiens): relations recorded in Recon X
The pairs below are inferred automatically from reactions and complexes. Any citations are for those, not for the pair itself.

3'-dephospho-CoA(2-) is produced from adenosine 5'-monophosphate [PMID 11579996, 11946484]; coenzyme A(4-) [PMID 11923312, 11994049]; pantetheine 4'-phosphate(2-) [PMID 11579996, 11923312, 11946484, 11994049, 13163064, 15893380].
3'-dephospho-CoA(2-) is used to produce ATP(4-); adenosine 5'-monophosphate [PMID 11579996, 11946484]; coenzyme A(4-) [PMID 11923312, 11994049, 13163064, 14514684, 15893380]; pantetheine 4'-phosphate(2-) [PMID 11579996, 11946484].
3'-dephospho-CoA(2-) reacts with Diphosphate.